Curated chemical-gene interactions, Comparative Toxicogenomics Database (part 32 of 41)
Organism: Mus musculus

- herbacetin inhibits the reaction [the compound results in increased fatty acid beta-oxidation], in Liver (PMID 29653099)
- the compound promotes the reaction [perfluorooctanoic acid results in increased fatty acid beta-oxidation using acyl-CoA oxidase], in Liver (PMID 30711707)
- the compound results in increased fatty acid beta-oxidation using acyl-CoA oxidase, in Liver (PMID 30711707)
- the compound results in increased fatty acid biosynthetic process, in Serum (PMID 27311796)
- the compound results in increased fatty acid biosynthetic process, in Blood (PMID 21971952)
- ginsenoside Re inhibits the reaction [the compound results in increased fatty acid biosynthetic process], in Blood (PMID 21971952)
- NFE2L2 protein affects the reaction [the compound results in increased fatty acid biosynthetic process], in Serum (PMID 27311796)
- the compound results in increased fatty acid derivative biosynthetic process, in Mammary Glands, Animal (PMID 29197120)
- [the compound results in increased fatty acid derivative biosynthetic process] which results in increased abundance of 13-hydroxy-9,11-octadecadienoic acid, in Mammary Glands, Animal (PMID 29197120)
- [the compound results in increased fatty acid derivative biosynthetic process] which results in increased abundance of Dinoprost, in Mammary Glands, Animal (PMID 29197120)
- Resveratrol inhibits the reaction [the compound results in increased fatty acid derivative biosynthetic process], in Mammary Glands, Animal (PMID 29197120)
- Resveratrol inhibits the reaction [[the compound results in increased fatty acid derivative biosynthetic process] which results in increased abundance of 13-hydroxy-9,11-octadecadienoic acid], in Mammary Glands, Animal (PMID 29197120)
- Resveratrol inhibits the reaction [[the compound results in increased fatty acid derivative biosynthetic process] which results in increased abundance of Dinoprost], in Mammary Glands, Animal (PMID 29197120)
- [the compound results in increased susceptibility to Chlorpyrifos] which results in decreased fatty acid derivative metabolic process, in Liver (PMID 29097212)
- [[the compound results in increased susceptibility to Chlorpyrifos] which results in decreased fatty acid derivative metabolic process] which results in decreased hydrolysis of anandamide, in Liver (PMID 29097212)
- 5-(3-methoxy-5-(4-methoxystyryl)phenoxy)-2,2-dimethylpentanoic acid analog inhibits the reaction [the compound results in decreased fatty acid homeostasis], in Liver (PMID 30745416)
- 5-(3-methoxy-5-(4-methoxystyryl)phenoxy)-2,2-dimethylpentanoic acid analog inhibits the reaction [[the compound results in decreased fatty acid homeostasis] which results in increased abundance of Fatty Acids, Nonesterified], in Liver (PMID 30745416)
- 7,14-dihydroxydocosa-4,8,10,12,16,19-hexaenoic acid inhibits the reaction [the compound results in decreased fatty acid homeostasis], in Serum (PMID 29414781)
- 7,14-dihydroxydocosa-4,8,10,12,16,19-hexaenoic acid inhibits the reaction [[the compound results in decreased fatty acid homeostasis] which results in increased abundance of Fatty Acids, Nonesterified], in Serum (PMID 29414781)
- the compound affects fatty acid homeostasis, in Plasma (PMID 24275089)
- [the compound co-treated with Streptozocin] results in decreased fatty acid homeostasis, in Liver (PMID 33812996)
- [the compound co-treated with Streptozocin] results in decreased fatty acid homeostasis, in Plasma (PMID 33812996)
- [[the compound co-treated with Streptozocin] results in decreased fatty acid homeostasis] which results in increased abundance of Fatty Acids, Nonesterified, in Liver (PMID 33812996)
- [[the compound co-treated with Streptozocin] results in decreased fatty acid homeostasis] which results in increased abundance of Fatty Acids, Nonesterified, in Plasma (PMID 33812996)
- the compound inhibits the reaction [perfluorooctane sulfonic acid results in decreased fatty acid homeostasis], in Liver (PMID 32979393)
- the compound inhibits the reaction [[perfluorooctane sulfonic acid results in decreased fatty acid homeostasis] which results in decreased abundance of Fatty Acids, Nonesterified], in Liver (PMID 32979393)
- the compound results in decreased fatty acid homeostasis, in Serum (PMID 27107694, 29414781)
- the compound results in decreased fatty acid homeostasis, in Liver (PMID 30745416, 32979393)
- [the compound results in decreased fatty acid homeostasis] which results in decreased abundance of Fatty Acids, Nonesterified, in Liver (PMID 32979393)
- [the compound results in decreased fatty acid homeostasis] which results in increased abundance of Fatty Acids, in Serum (PMID 27107694)
- [the compound results in decreased fatty acid homeostasis] which results in increased abundance of Fatty Acids, Nonesterified, in Serum (PMID 29414781)
- [the compound results in decreased fatty acid homeostasis] which results in increased abundance of Fatty Acids, Nonesterified, in Liver (PMID 30745416)
- [Estrogens deficiency results in increased susceptibility to [the compound co-treated with Dietary Sucrose]] which results in decreased fatty acid homeostasis, in Serum (PMID 29175711)
- [[Estrogens deficiency results in increased susceptibility to [the compound co-treated with Dietary Sucrose]] which results in decreased fatty acid homeostasis] which results in increased abundance of Fatty Acids, Nonesterified, in Serum (PMID 29175711)
- geraniol inhibits the reaction [the compound results in decreased fatty acid homeostasis], in Serum (PMID 27107694)
- geraniol inhibits the reaction [[the compound results in decreased fatty acid homeostasis] which results in increased abundance of Fatty Acids], in Serum (PMID 27107694)
- NUS1 protein inhibits the reaction [[the compound co-treated with Streptozocin] results in decreased fatty acid homeostasis], in Plasma (PMID 33812996)
- NUS1 protein inhibits the reaction [[the compound co-treated with Streptozocin] results in decreased fatty acid homeostasis], in Liver (PMID 33812996)
- NUS1 protein inhibits the reaction [[[the compound co-treated with Streptozocin] results in decreased fatty acid homeostasis] which results in increased abundance of Fatty Acids, Nonesterified], in Liver (PMID 33812996)
- NUS1 protein inhibits the reaction [[[the compound co-treated with Streptozocin] results in decreased fatty acid homeostasis] which results in increased abundance of Fatty Acids, Nonesterified], in Plasma (PMID 33812996)
- obeticholic acid inhibits the reaction [the compound results in decreased fatty acid homeostasis], in Liver (PMID 30745416)
- obeticholic acid inhibits the reaction [[the compound results in decreased fatty acid homeostasis] which results in increased abundance of Fatty Acids, Nonesterified], in Liver (PMID 30745416)
- Resveratrol inhibits the reaction [the compound results in decreased fatty acid homeostasis], in Liver (PMID 30745416)
- Resveratrol inhibits the reaction [[the compound results in decreased fatty acid homeostasis] which results in increased abundance of Fatty Acids, Nonesterified], in Liver (PMID 30745416)
- [APOE protein affects the susceptibility to the compound] which affects fatty acid metabolic process, in Serum (PMID 32976958)
- [APOE protein affects the susceptibility to the compound] which affects fatty acid metabolic process, in Liver (PMID 32976958)
- [[APOE protein affects the susceptibility to the compound] which affects fatty acid metabolic process] which affects the abundance of Fatty Acids, Nonesterified, in Serum (PMID 32976958)
- [[APOE protein affects the susceptibility to the compound] which affects fatty acid metabolic process] which affects the abundance of Fatty Acids, Nonesterified, in Liver (PMID 32976958)
- Atorvastatin inhibits the reaction [[[APOE protein affects the susceptibility to the compound] which affects fatty acid metabolic process] which affects the abundance of Fatty Acids, Nonesterified], in Serum (PMID 32976958)
- Atorvastatin inhibits the reaction [[[APOE protein affects the susceptibility to the compound] which affects fatty acid metabolic process] which affects the abundance of Fatty Acids, Nonesterified], in Liver (PMID 32976958)
- celastrol inhibits the reaction [[the compound affects fatty acid metabolic process] which results in increased abundance of Fatty Acids, Nonesterified], in Serum (PMID 35679966)
- the compound affects fatty acid metabolic process, in Plasma (PMID 26847930, 34998821)
- the compound affects fatty acid metabolic process, in Liver (PMID 33070067)
- the compound affects fatty acid metabolic process, in Serum (PMID 32759940, 33070067, 35679966)
- [the compound affects fatty acid metabolic process] which affects the abundance of Fatty Acids, Monounsaturated, in Liver (PMID 33070067)
- [the compound affects fatty acid metabolic process] which affects the abundance of Fatty Acids, Unsaturated, in Liver (PMID 33070067)
- [the compound affects fatty acid metabolic process] which results in increased abundance of Fatty Acids, Nonesterified, in Plasma (PMID 26847930, 34998821)
- [the compound affects fatty acid metabolic process] which results in increased abundance of Fatty Acids, Nonesterified, in Serum (PMID 32759940, 35679966)
- [the compound affects fatty acid metabolic process] which results in increased abundance of Fatty Acids, Unsaturated, in Serum (PMID 33070067)
- the compound affects the reaction [[endosulfan sulfate affects fatty acid metabolic process] which affects the abundance of Fatty Acids], in Liver (PMID 33070067)
- the compound affects the reaction [[endosulfan sulfate affects fatty acid metabolic process] which affects the abundance of Fatty Acids, Monounsaturated], in Liver (PMID 33070067)
- the compound affects the reaction [[endosulfan sulfate affects fatty acid metabolic process] which affects the abundance of Fatty Acids, Unsaturated], in Liver (PMID 33070067)
- [the compound co-treated with bisphenol A] affects fatty acid metabolic process, in Liver (PMID 36632902)
- [[the compound co-treated with bisphenol A] affects fatty acid metabolic process] which affects the abundance of Fatty Acids, in Liver (PMID 36632902)
- [the compound co-treated with bisphenol AF] affects fatty acid metabolic process, in Liver (PMID 36632902)
- [the compound co-treated with bisphenol F] affects fatty acid metabolic process, in Liver (PMID 36632902)
- [[the compound co-treated with bisphenol F] affects fatty acid metabolic process] which affects the abundance of Fatty Acids, in Liver (PMID 36632902)
- [the compound results in increased susceptibility to A357300] which affects fatty acid metabolic process, in Adipose Tissue, Brown (PMID 31048375)
- [[the compound results in increased susceptibility to A357300] which affects fatty acid metabolic process] which results in increased abundance of acylcarnitine, in Adipose Tissue, Brown (PMID 31048375)
- [[the compound results in increased susceptibility to A357300] which affects fatty acid metabolic process] which results in increased abundance of Ceramides, in Adipose Tissue, Brown (PMID 31048375)
- [[the compound results in increased susceptibility to A357300] which affects fatty acid metabolic process] which results in increased abundance of dihydroceramide, in Adipose Tissue, Brown (PMID 31048375)
- [[the compound results in increased susceptibility to A357300] which affects fatty acid metabolic process] which results in increased abundance of Fatty Acids, Nonesterified, in Adipose Tissue, Brown (PMID 31048375)
- [[the compound results in increased susceptibility to A357300] which affects fatty acid metabolic process] which results in increased abundance of Galactosylceramides, in Adipose Tissue, Brown (PMID 31048375)
- [[the compound results in increased susceptibility to A357300] which affects fatty acid metabolic process] which results in increased abundance of Glucosylceramides, in Adipose Tissue, Brown (PMID 31048375)
- [[the compound results in increased susceptibility to A357300] which affects fatty acid metabolic process] which results in increased abundance of Sphingomyelins, in Adipose Tissue, Brown (PMID 31048375)
- [the compound results in increased susceptibility to CKD732] which affects fatty acid metabolic process, in Adipose Tissue, Brown (PMID 31048375)
- [[the compound results in increased susceptibility to CKD732] which affects fatty acid metabolic process] which results in increased abundance of acylcarnitine, in Adipose Tissue, Brown (PMID 31048375)
- [[the compound results in increased susceptibility to CKD732] which affects fatty acid metabolic process] which results in increased abundance of Ceramides, in Adipose Tissue, Brown (PMID 31048375)
- [[the compound results in increased susceptibility to CKD732] which affects fatty acid metabolic process] which results in increased abundance of dihydroceramide, in Adipose Tissue, Brown (PMID 31048375)
- [[the compound results in increased susceptibility to CKD732] which affects fatty acid metabolic process] which results in increased abundance of Galactosylceramides, in Adipose Tissue, Brown (PMID 31048375)
- [[the compound results in increased susceptibility to CKD732] which affects fatty acid metabolic process] which results in increased abundance of Glucosylceramides, in Adipose Tissue, Brown (PMID 31048375)
- [Dietary Sucrose co-treated with the compound] affects fatty acid metabolic process, in Serum (PMID 32784060)
- [Dietary Sucrose co-treated with the compound] affects fatty acid metabolic process, in Liver (PMID 39084266)
- [[Dietary Sucrose co-treated with the compound] affects fatty acid metabolic process] results in increased abundance of [Oleic Acid co-treated with 11-octadecenoic acid], in Liver (PMID 39084266)
- [[Dietary Sucrose co-treated with the compound] affects fatty acid metabolic process] which affects the abundance of Arachidonic Acids, in Liver (PMID 39084266)
- [[Dietary Sucrose co-treated with the compound] affects fatty acid metabolic process] which results in decreased abundance of Docosahexaenoic Acids, in Liver (PMID 39084266)
- [[Dietary Sucrose co-treated with the compound] affects fatty acid metabolic process] which results in decreased abundance of Linoleic Acid, in Liver (PMID 39084266)
- [[Dietary Sucrose co-treated with the compound] affects fatty acid metabolic process] which results in increased abundance of Fatty Acids, Nonesterified, in Serum (PMID 32784060)
- endosulfan sulfate affects the reaction [[the compound affects fatty acid metabolic process] which affects the abundance of Fatty Acids, Unsaturated], in Liver (PMID 33070067)
- endosulfan sulfate inhibits the reaction [[the compound affects fatty acid metabolic process] which results in increased abundance of Fatty Acids, Unsaturated], in Serum (PMID 33070067)
- ginkgolide B inhibits the reaction [[[APOE protein affects the susceptibility to the compound] which affects fatty acid metabolic process] which affects the abundance of Fatty Acids, Nonesterified], in Serum (PMID 32976958)
- ginkgolide B inhibits the reaction [[[APOE protein affects the susceptibility to the compound] which affects fatty acid metabolic process] which affects the abundance of Fatty Acids, Nonesterified], in Liver (PMID 32976958)
- Metformin inhibits the reaction [[[Streptozocin co-treated with the compound] affects fatty acid metabolic process] which results in increased abundance of Fatty Acids, Nonesterified], in Serum (PMID 37337224)
- neohesperidin inhibits the reaction [[the compound affects fatty acid metabolic process] which results in increased abundance of Fatty Acids, Nonesterified], in Serum (PMID 32759940)
- [sodium arsenite co-treated with the compound] affects fatty acid metabolic process, in Adipose Tissue (PMID 36801214)
- [Streptozocin co-treated with the compound] affects fatty acid metabolic process, in Serum (PMID 37337224)
- [[Streptozocin co-treated with the compound] affects fatty acid metabolic process] which results in increased abundance of Fatty Acids, Nonesterified, in Serum (PMID 37337224)
- tianhuang inhibits the reaction [[[Streptozocin co-treated with the compound] affects fatty acid metabolic process] which results in increased abundance of Fatty Acids, Nonesterified], in Serum (PMID 37337224)
- [the compound co-treated with IFNA2 protein alternative form] results in increased fatty acid oxidation, in Tissues (PMID 31299271)
- [[the compound co-treated with IFNA2 protein alternative form] results in increased fatty acid oxidation] which results in increased abundance of 3-Hydroxybutyric Acid, in Plasma (PMID 31299271)
- the compound results in increased fatty acid oxidation, in Hepatocytes (PMID 31299271)
- [the compound results in increased fatty acid oxidation] which results in increased oxidation of Oleic Acid, in Hepatocytes (PMID 31299271)
- IFNA2 protein alternative form promotes the reaction [[the compound results in increased fatty acid oxidation] which results in increased oxidation of Oleic Acid], in Hepatocytes (PMID 31299271)
- cyclohexyl carbamic acid 3'-carbamoylbiphenyl-3-yl ester inhibits the reaction [LEP protein inhibits the reaction [the compound results in increased feeding behavior]] (PMID 29967158)
- the compound affects feeding behavior (PMID 37952698)
- the compound results in increased feeding behavior (PMID 29967158)
- LEP protein inhibits the reaction [the compound results in increased feeding behavior] (PMID 29967158)
- [sodium arsenite co-treated with the compound] affects feeding behavior (PMID 29755549)
- SR 48692 inhibits the reaction [the compound affects feeding behavior] (PMID 37952698)
- CNR1 protein affects the reaction [the compound results in increased fibrinogen complex], in Liver (PMID 30019168)
- the compound results in increased fibrinogen complex, in Liver (PMID 30019168)
- GSK5182 inhibits the reaction [the compound results in increased fibrinogen complex], in Liver (PMID 30019168)
- the compound affects folic acid metabolic process, in Serum (PMID 29986310)
- [the compound affects folic acid metabolic process] which results in decreased abundance of Folic Acid, in Serum (PMID 29986310)
- the compound inhibits the reaction [2,2',4,4'-tetrabromodiphenyl ether results in increased galactose biosynthetic process], in Feces (PMID 29523931)
- the compound results in increased galactose biosynthetic process, in Feces (PMID 29523931)
- Diethylhexyl Phthalate promotes the reaction [[[Streptozocin co-treated with the compound co-treated with Dietary Sugars] affects gamma-aminobutyric acid metabolic process] which results in decreased abundance of gamma-Aminobutyric Acid], in Brain (PMID 32303808)
- [Streptozocin co-treated with the compound co-treated with Dietary Sugars] affects gamma-aminobutyric acid metabolic process, in Brain (PMID 32303808)
- [[Streptozocin co-treated with the compound co-treated with Dietary Sugars] affects gamma-aminobutyric acid metabolic process] which results in decreased abundance of gamma-Aminobutyric Acid, in Brain (PMID 32303808)
- 4-(4-(3-adamantan-1-ylureido)cyclohexyloxy)benzoic acid inhibits the reaction [the compound results in increased gluconeogenesis], in Plasma (PMID 25724490)
- Acrylamide promotes the reaction [the compound results in increased gluconeogenesis], in Plasma (PMID 30409764)
- [the compound co-treated with Dietary Sucrose] results in increased gluconeogenesis, in Blood (PMID 28433925)
- the compound inhibits the reaction [2,2',4,4'-tetrabromodiphenyl ether results in increased gluconeogenesis], in Feces (PMID 29523931)
- the compound results in decreased gluconeogenesis, in Feces (PMID 29523931)
- the compound results in increased gluconeogenesis, in Blood (PMID 21971952)
- the compound results in increased gluconeogenesis, in Plasma (PMID 24508291, 25724490, 30409764)
- ginsenoside Re inhibits the reaction [the compound results in increased gluconeogenesis], in Blood (PMID 21971952)
- GW 4064 inhibits the reaction [[[NR1H4 protein co-treated with the compound] results in increased susceptibility to caffeic acid phenethyl ester] which results in decreased gluconeogenesis], in Liver (PMID 28223344)
- [[NR1H4 protein co-treated with the compound] results in increased susceptibility to caffeic acid phenethyl ester] which results in decreased gluconeogenesis, in Serum (PMID 28223344)
- [[NR1H4 protein co-treated with the compound] results in increased susceptibility to caffeic acid phenethyl ester] which results in decreased gluconeogenesis, in Liver (PMID 28223344)
- PYCARD gene mutant form inhibits the reaction [the compound results in increased gluconeogenesis], in Plasma (PMID 24508291)
- [2,2',4,4'-tetrabromodiphenyl ether co-treated with the compound] affects glucose homeostasis (PMID 29523931)
- 5-(3-methoxy-5-(4-methoxystyryl)phenoxy)-2,2-dimethylpentanoic acid analog inhibits the reaction [the compound results in decreased glucose homeostasis], in Serum (PMID 30745416)
- 5-(3-methoxy-5-(4-methoxystyryl)phenoxy)-2,2-dimethylpentanoic acid analog inhibits the reaction [[the compound results in decreased glucose homeostasis] which results in increased abundance of Blood Glucose], in Serum (PMID 30745416)
- Atorvastatin inhibits the reaction [[the compound affects glucose homeostasis] which results in increased abundance of Glucose], in Blood (PMID 28554169)
- Dibutyl Phthalate promotes the reaction [[Streptozocin co-treated with the compound] results in decreased glucose homeostasis], in Blood (PMID 29526571)
- Dibutyl Phthalate promotes the reaction [[[Streptozocin co-treated with the compound] results in decreased glucose homeostasis] which results in increased abundance of Blood Glucose], in Blood (PMID 29526571)
- the compound affects glucose homeostasis (PMID 29523931)
- the compound affects glucose homeostasis, in Blood (PMID 30597221)
- [the compound affects glucose homeostasis] which results in increased abundance of Glucose, in Blood (PMID 28554169, 35565866, 36375515)
- [the compound co-treated with Particulate Matter] results in decreased glucose homeostasis, in Blood (PMID 27128347)
- [[the compound co-treated with Particulate Matter] results in decreased glucose homeostasis] which results in increased abundance of Blood Glucose, in Blood (PMID 27128347)
- [the compound co-treated with Streptozocin] results in decreased glucose homeostasis, in Serum (PMID 33812996)
- [[the compound co-treated with Streptozocin] results in decreased glucose homeostasis] which results in increased abundance of Blood Glucose, in Serum (PMID 33812996)
- the compound results in decreased glucose homeostasis, in Blood (PMID 24680988, 26397111, 27605626)
- the compound results in decreased glucose homeostasis, in Serum (PMID 27960282, 28077572, 30745416)
- [the compound results in decreased glucose homeostasis] which results in increased abundance of Blood Glucose, in Serum (PMID 27960282, 28077572, 30745416)
- [the compound results in decreased glucose homeostasis] which results in increased abundance of Blood Glucose, in Blood (PMID 24680988, 26397111, 27605626)
- [the compound results in decreased regulation of circadian rhythm] which affects glucose homeostasis, in Blood (PMID 25640840)
- [the compound results in increased susceptibility to Chlorpyrifos] which results in decreased glucose homeostasis, in Serum (PMID 29097212)
- [[the compound results in increased susceptibility to Chlorpyrifos] which results in decreased glucose homeostasis] which results in decreased abundance of Blood Glucose, in Serum (PMID 29097212)
- KCNMA1 gene mutant form inhibits the reaction [the compound results in decreased glucose homeostasis], in Blood (PMID 27605626)
- KCNMA1 gene mutant form inhibits the reaction [[the compound results in decreased glucose homeostasis] which results in increased abundance of Blood Glucose], in Blood (PMID 27605626)
- Liraglutide inhibits the reaction [[the compound affects glucose homeostasis] which results in increased abundance of Glucose], in Blood (PMID 35565866)
- manganese(III)-tetrakis(4-benzoic acid)porphyrin inhibits the reaction [the compound results in decreased glucose homeostasis], in Blood (PMID 26397111)
- manganese(III)-tetrakis(4-benzoic acid)porphyrin inhibits the reaction [[the compound results in decreased glucose homeostasis] which results in increased abundance of Blood Glucose], in Blood (PMID 26397111)
- Metformin inhibits the reaction [[the compound affects glucose homeostasis] which results in increased abundance of Glucose], in Blood (PMID 36375515)
- neohesperidin inhibits the reaction [[the compound affects glucose homeostasis] which results in increased abundance of Glucose], in Blood (PMID 28554169)
- nuciferine inhibits the reaction [[the compound affects glucose homeostasis] which results in increased abundance of Glucose], in Blood (PMID 35565866)
- NUS1 protein inhibits the reaction [[the compound co-treated with Streptozocin] results in decreased glucose homeostasis], in Serum (PMID 33812996)
- NUS1 protein inhibits the reaction [[[the compound co-treated with Streptozocin] results in decreased glucose homeostasis] which results in increased abundance of Blood Glucose], in Serum (PMID 33812996)
- obeticholic acid inhibits the reaction [the compound results in decreased glucose homeostasis], in Serum (PMID 30745416)
- obeticholic acid inhibits the reaction [[the compound results in decreased glucose homeostasis] which results in increased abundance of Blood Glucose], in Serum (PMID 30745416)
- Plant Oils inhibits the reaction [the compound affects glucose homeostasis], in Blood (PMID 30597221)
- Resveratrol inhibits the reaction [the compound results in decreased glucose homeostasis], in Serum (PMID 30745416)
- Resveratrol inhibits the reaction [[the compound results in decreased glucose homeostasis] which results in increased abundance of Blood Glucose], in Serum (PMID 30745416)
- Resveratrol inhibits the reaction [[the compound results in decreased regulation of circadian rhythm] which affects glucose homeostasis], in Blood (PMID 25640840)
- [Streptozocin co-treated with the compound] results in decreased glucose homeostasis, in Blood (PMID 29526571)
- [[Streptozocin co-treated with the compound] results in decreased glucose homeostasis] which results in increased abundance of Blood Glucose, in Blood (PMID 29526571)
- Streptozocin promotes the reaction [the compound results in decreased glucose homeostasis], in Blood (PMID 29382564)
- Streptozocin promotes the reaction [[the compound results in decreased glucose homeostasis] which results in increased abundance of Blood Glucose], in Blood (PMID 29382564)
- tin mesoporphyrin promotes the reaction [manganese(III)-tetrakis(4-benzoic acid)porphyrin inhibits the reaction [the compound results in decreased glucose homeostasis]], in Blood (PMID 26397111)
- tin mesoporphyrin promotes the reaction [manganese(III)-tetrakis(4-benzoic acid)porphyrin inhibits the reaction [[the compound results in decreased glucose homeostasis] which results in increased abundance of Blood Glucose]], in Blood (PMID 26397111)
- [[Air Pollutants results in increased abundance of Particulate Matter] which results in increased susceptibility to the compound] which affects glucose metabolic process, in Blood (PMID 37062408)
- [[[Air Pollutants results in increased abundance of Particulate Matter] which results in increased susceptibility to the compound] which affects glucose metabolic process] which results in increased abundance of Glucose, in Blood (PMID 37062408)
- celastrol inhibits the reaction [[the compound affects glucose metabolic process] which results in decreased oxidation of Glucose], in Quadriceps Muscle (PMID 35679966)
- the compound affects glucose metabolic process, in Blood (PMID 33421258)
- the compound affects glucose metabolic process, in Serum (PMID 33070067, 37217659)
- the compound affects glucose metabolic process, in Quadriceps Muscle (PMID 35679966)
- the compound affects glucose metabolic process, in Plasma (PMID 33779332)
- [the compound affects glucose metabolic process] which results in decreased oxidation of Glucose, in Quadriceps Muscle (PMID 35679966)
- [the compound affects glucose metabolic process] which results in increased abundance of Glucose, in Blood (PMID 33421258)
- [the compound affects glucose metabolic process] which results in increased abundance of Glucose, in Serum (PMID 33070067, 37217659)
- [the compound affects glucose metabolic process] which results in increased abundance of Glucose, in Plasma (PMID 33779332)
- [Diethylhexyl Phthalate co-treated with the compound] affects glucose metabolic process, in Liver (PMID 34303773)
- [DUSP8 protein affects the susceptibility to the compound] which affects glucose metabolic process (PMID 32780722)
- endosulfan sulfate inhibits the reaction [[the compound affects glucose metabolic process] which results in increased abundance of Glucose], in Serum (PMID 33070067)
- [INSR protein affects the susceptibility to the compound] which affects glucose metabolic process, in Blood (PMID 34801552)
- [[INSR protein affects the susceptibility to the compound] which affects glucose metabolic process] which affects the abundance of Glucose, in Blood (PMID 34801552)
- MAPK8 protein affects the reaction [[DUSP8 protein affects the susceptibility to the compound] which affects glucose metabolic process] (PMID 32780722)
- MRTFA protein affects the reaction [[the compound affects glucose metabolic process] which results in increased abundance of Glucose], in Plasma (PMID 33779332)

Compound: Dietary Fats (MeSH D004041)
